L-methionine R-oxide (cpd11576) in ModelSEED biochemistry

formula C5H11NO3S, charge 0, mass 165.0

BiGG metox__R

Formed in:
- H2O [inside] + ATP [inside] + L-methionine R-oxide [outside] => ADP [inside] + Phosphate [inside] + H+ [inside] + L-methionine R-oxide [inside] (rxn05614)
- H2O2 + L-Methionine <=> H2O + L-methionine R-oxide (rxn09941)
Consumed in:
- trdrd + L-methionine R-oxide <=> H2O + L-Methionine + trdox (rxn09940)